Organism: Clostridium botulinum (strain Okra / Type B1)

Sub-pathway: D-fructose 6-phosphate from N-acetylneuraminate
Step 5 of 5: Glucosamine-6-phosphate deaminase, gene nagB (CLD_1741), UniProt B1IKY4, EC 3.5.99.6
  alpha-D-glucosamine 6-phosphate + H2O = beta-D-fructose 6-phosphate + NH4(+) [RHEA:12172]
  Evidence for the pathway: by sequence model

Pathway: N-acetylneuraminate degradation (amino-sugar metabolism) in Clostridium botulinum (strain Okra / Type B1).
